Organism: Homo sapiens

Receptors in cell-cell communication lists:
- PLA2R1 (Secretory phospholipase A2 receptor): listed by Baccin 2019 (via LIANA), CellTalkDB, Cellinker (via LIANA), ConnectomeDB2025, EMBRACE (via LIANA), LIANA consensus, LRdb, NicheNet v2, OmniPath ligrecextra, Ramilowski 2015, connectomeDB2020, iTALK; secreted ligand; inferred from the human pair; literature supported; PMID 26198319, 32196115, 11019817, 10922494

Ligand: PLA2G10
Protein name: Group 10 secretory phospholipase A2